Xylan degradation in Trichoderma viride (Hypocrea rufa)

Class: Glycan degradation

Member: Ethylene-inducing xylanase, gene EIX, UniProt Q9UVF9, EC 3.2.1.8
  Endohydrolysis of (1->4)-beta-D-xylosidic linkages in xylans. PMID:16668223
  Location: Secreted
  Evidence for the pathway: experimental (PMID:16668223)
